Caption: The HEART Pathway algorithm. STEMI, ST-elevation myocardial infarction; CAD, coronary artery disease.
Paper: HEART Pathway Implementation Safely Reduces Hospitalizations at One Year in Patients With Acute Chest Pain. Jason P. Stopyra, et al. Ann Emerg Med. ;76(5):555-565. PMC7988839, F1
Pathway figure: HEART Pathway Implementation Safely Reduces Hospitalizations at One Year in Patients With Acute Chest Pain
